Phosphatidylglycerophosphate ditetradec-7-enoyl (cpd15544) in ModelSEED biochemistry

formula C34H62O13P2, charge -2, mass 740.0

BiGG pgp141

Formed in:
- H2O [inside] + ATP [inside] + Phosphatidylglycerophosphate ditetradec-7-enoyl [inside] => ADP [inside] + Phosphate [inside] + H+ [inside] + Phosphatidylglycerophosphate ditetradec-7-enoyl [outside] (rxn09096)
- Glycerol-3-phosphate + CDP-1,2-ditetradec-7-enoylglycerol <=> CMP + Phosphatidylglycerophosphate ditetradec-7-enoyl (rxn09110, EC 2.7.8.5)
Consumed in:
- H2O + Phosphatidylglycerophosphate ditetradec-7-enoyl <=> Phosphate + H+ + Phosphatidylglycerol ditetradec-7-enoyl (rxn09103, EC 3.1.3.27)